CITED2 (Cbp/p300-interacting transactivator, with Glu/Asp-rich carboxy-terminal domain, 2)
Signalling relations curated in SPIKE. Organism: Homo sapiens.

- Upstream: HIF1A/ARNT regulates (effect not stated) CITED2 by transcription regulation [Bhattacharya 1999, PMID 9887100]
- Interacts with: LHX3 [PMID 10593900]; TFAP2C (Y2H) [PMID 17145710]; TFAP2B (Y2H) [PMID 17145710]; TFAP2A (Y2H) [PMID 12586840, 17145710]; HNF4A [PMID 17932483]; EP300 (Y2H) [PMID 17145710]